Complex: bZIP transcription factor complex, ATF7-NFE2L1
Organism: Homo sapiens
Complex Portal accession: CPX-6790
Assembly: Heterodimer

Transcription factor complex which binds to a specific DNA consensus sequence to regulate transcription. The DNA recognition sequence depends on the composition of the bZIP dimer with the complex either binding to the preferred region of one of the partners or to a novel bZIP cognate site.

Properties: Dimerization is mediated by the basic leucine-zipper (bZIP) 60-80 amino acid domain, consisting of a highly conserved DNA binding basic region and a more diversified leucine zipper dimerization region. The latter domain adopts an alpha helical structure where leucine, or leucine-like, side chains line up on the same side of the helix and interact with the alpha helix of the leucine zipper of the other family member to enable dimer formation. DNA binding specificity appears to be linked to low-affinity binding sites which guide transcription factors to their cognate target sites.

Gene Ontology: DNA-binding transcription factor activity, RNA polymerase II-specific (GO:0000981); regulation of transcription by RNA polymerase II (GO:0006357); RNA polymerase II transcription regulatory region sequence-specific DNA binding (GO:0000977); RNA polymerase II transcription regulator complex (GO:0090575); nucleus (GO:0005634)

Components:
- ATF7 (Cyclic AMP-dependent transcription factor ATF-7, UniProt P17544), 1 copy
- NFE2L1 processed chain (Endoplasmic reticulum membrane sensor NFE2L1, UniProt Q14494-PRO_0000443103), 1 copy

Evidence: physical interaction evidence used in manual assertion (ECO:0000353); intact:EBI-10892218
References: PMID 28186491, PMID 23661758, PMID 20102225